Text mining of the figure suggests these Homo sapiens genes: MMP1, IL17F, IL17RC, JAK1, TRAF6, ICAM1, JAK2, CAT, CS, SP1, CCL7

Caption: Immune response_IL-17 signaling pathway. Illustration generated with the MetaCore pathway analysis tool (GeneGO/Thomson Reuters) and enriched with DEGs. A description of the map symbols is in . The red bars near the gene name illustrate the level of gene overexpression. Green arrows indicate signaling cascades enriched with DEGs. Orange circles indicate important transcription regulators of DEGs present in the map. Red circles indicate downstream signaling cascades activated by the pathway in lesional psoriatic skin.
Paper: Integrated computational approach to the analysis of RNA-seq data reveals new transcriptional regulators of psoriasis. Alena Zolotarenko, et al. Exp Mol Med. 2016 Nov;48(11):e268. PMC5133374, Figure 4
Pathway figure: Immune response_IL-17 signaling pathway
